Reaction: FADH2 (MNXM1105762) + 2 H(+) (MNXM1) + all-trans-4,4'-diaponeurosporene (MNXM729587) = 4,4'-diapo-zeta-carotene (MNXM1363813) + FAD (MNXM1364149)
Mass and charge balanced.
Compounds:
- FADH2 (MNXM1105762; chebi:58307), C27H33N9O15P2, charge -2, SMILES CC1=CC2=C(C=C1C)N(C[C@H](O)[C@H](O)[C@H](O)COP(=O)([O-])OP(=O)([O-])OC[C@H]1O[C@@H](N3C=NC4=C3N=CN=C4N)[C@H](O)[C@@H]1O)C1=C(N2)C(=O)NC(=O)N1
- H(+) (MNXM1; mnx:PROTON), H, charge 1, SMILES [H+]
- all-trans-4,4'-diaponeurosporene (MNXM729587; chebi:62743), C30H42, charge 0, SMILES CC(C)=C/C=C/C(C)=C/C=C/C(C)=C/C=C/C=C(C)/C=C/C=C(\C)CCC=C(C)C
- 4,4'-diapo-zeta-carotene (MNXM1363813; chebi:62741), C30H44, charge 0, SMILES CC(C)=CCCC(C)=CC=CC(C)=CC=CC=C(C)C=CC=C(C)CCC=C(C)C
- FAD (MNXM1364149; chebi:57692), C27H33N9O15P2, charge 0, SMILES CC1=CC2=C(C=C1C)N(C[C@H](O)[C@H](O)[C@H](O)COP(=O)(O)OP(=O)(O)OC[C@H]1O[C@@H](N3C=NC4=C3N=CN=C4N)[C@H](O)[C@@H]1O)C1=NC(=O)NC(=O)C1=N2

The same reaction in each source database:
- SABIO-RK: FAD + 4,4'-Diapo-zeta-carotene = FADH2 + 4,4'-Diaponeurosporene

Names: 4,4'-diapophytoene desaturase (4,4'-diapolycopene-forming)
EC numbers: 1.3.8.2 (4,4'-diapophytoene desaturase (4,4'-diapolycopene-forming))
Source identifiers: SABIO-RK 13047
MetaNetX MNXR198729
